A drug

[Properties]
  Formula: (C2H3O2)2. 3H2O. Pb
  Exact mass: 380.0350
  Mol weight: 379.33

[Efficacy]
  Astringent

The drug described above: Lead acetate (JAN)
KEGG drug D01945
Also called: Lead acetate trihydrate

[Classification]
  Therapeutic category of drugs in Japan > 2  Agents affecting individual organs > 26  Epidermides > 264  Analgesics, anti-itchings, astringents, anti-inflammatory agents > 2644  Lead compounds

[Comment]
  Lead compound
  Therapeutic category: 2644

[Cross-references]
  CAS: 6080-56-4
  PubChem: 7849007
  ChEBI: 31767
  LigandBox: D01945
  J-GLOBAL: J99.076K
